persistent, cytotoxicity (pleura or peritoneum)
Key event 1086, AOP-Wiki

Level of organisation: Cellular
Organ: pleura
Component: process cell death (GO:0008219), object pleura (UBERON:0000977), action increased
Downstream events: Increased, inflammation; Increase, Oxidative Stress

Part of:
- Chronic cytotoxicity of the serous membrane leading to pleural/peritoneal mesotheliomas in the rat. (AOP 171, as key event)